Regulated entity: CPS1
Type: protein
Organism: Homo sapiens
Identifier: P31327
Protein name: Carbamoyl-phosphate synthase [ammonia], mitochondrial

Curated causal relations that act on it:
1. SIRT5 (NAD-dependent protein deacylase sirtuin-5, mitochondrial) up-regulates the activity of CPS1 by post translational modification.
  Evidence (PMID 24703693; Homo sapiens, HeLa cell; deglutarylation): Glutarylation suppresses CPS1 activity, which is targeted by SIRT5 for removal SIRT5 can catalyze the enzymatic removal of lysine glutarylation
2. AMPK (complex: PRKAB2, PRKAG1, PRKAA2, PRKAA1, PRKAG3, PRKAG2, PRKAB1) down-regulates the quantity of CPS1 (indirect).
  Evidence (PMID 28538732; Homo sapiens): In KL cells, pharmacological activation of AMPK or expression of constitutively active AMPK reduced CPS1 mRNA and protein, and silencing AMPK increased CPS1 expression even in the presence of LKB1
3. STK11 (Serine/threonine-protein kinase STK11) down-regulates the quantity of CPS1 by transcriptional regulation (indirect).
  Evidence (PMID 28538732; Homo sapiens, non-small cell lung cancer cell line): LKB1 negatively regulates CPS1 transcription